Organism: Saccharomyces cerevisiae S288c
Source: YEASTRACT+ (part 2 of 5)
Targets: 3964 genes: 0 with DNA binding evidence, 3964 with expression evidence, 0 with both
Sign: positive means that the factor raises the gene's expression

RMT2, YDR476C, SNF1, PEX29, CWC21, VPS52, VPS60, MZM1, RSM28, ITR1, LPP1, GIN4, GNP1, YDR509W, SDH7, EMI1, GRX2, SLF1, EMI2, SNA2, QCR7, CAB1, FDC1, YDR541C, DSF1,
SIT1, PRB1, VMA8, RML2, FRD1, UTR2, CYC7, UTR4, RAD23, SPF1, BUD16, RIP1, TIM9, EDC3, VAC8, GLC3, VAB2, GIM4, NOP16, YER010C, PRE1, HEM14, BIM1, AFG3, RPN3,
SRB4, CHO1, GAL83, SMB1, CHZ1, MXR1, ISD11, RSM18, PIC2, PET117, THO1, ICL1, YER066C-A, RGI1, MRX1, ICP55, YER079W, AIM9, GET2, AIM10, TRP2, MET6, PUP3, UBC6, AST2,
GLE2, SCS2, GLO3, GLC7, YER134C, YER137C, COX15, DDI1, SPT2, CCA1, ADK2, TMT1, FMP10, PUG1, SNZ3, ZNF1, EMP47, RGD2, FMP32, FET5, YPT1, MOB2, AGX1, CAF16, EPL1,
SMX2, MDJ1, HSP12, IES1, SEC4, LOC1, YPI1, RPN11, YFR006W, YFH7, UBP6, MIC19, IOC3, CMK1, GSY1, IGD1, LSB3, HIS2, CDC14, QCR6, CDC26, RSC8, ERJ5, KEG1, IRC6,
MRX20, KGD4, PRE4, RET2, RPN12, HXK1, COS12, FZF1, RTG2, RAI1, RTF1, ANK1, TAN1, EMC4, SHE10, MTC3, VRG4, EDC1, NIF3, MDM34, YGL218W, YGL214W, SKI8, YPT32, SIP2,
COX13, COX4, YGL185C, GTS1, ATG1, BUD13, NUP49, YIP5, AIM14, PEX14, NUT1, MRF1, CEG1, RSM23, SOH1, MET13, NAB2, COQ8, SNF4, TAF6, NSA1, CUE3, YGL108C, RMD9, MLC1,
SEH1, SRM1, NBP35, MMS2, GUP1, MIY3, MPC1, HNM1, YGL069C, MNP1, ALG2, MRH4, DUO1, YBP2, RAD6, GEP7, SDS23, PRM8, RPT6, RNA15, DST1, YGL042C, YGL041C, HEM2, PNC1,
AGA2, CGR1, PIB2, GET1, CKB1, JAC1, SCL1, MPO1, COG7, EFM5, SWC4, CUL3, TFG2, STF2, SEC9, DPC29, YGR026W, MSP1, ERV1, ORM1, UFD1, YGR050C, MUP1, SPT4, YGR064W,
VHT1, UPF3, MRPL25, PAC10, TWF1, TOM20, GCD2, MRP13, PIL1, CTT1, PCP1, GTF1, SRB5, VMA21, VOA1, CLD1, YGR111W, SHY1, NUP57, PHB1, PRE9, LSB1, BTN2, NAT2, YGR153W,
MTR3, RTS3, GTR2, MRPS35, TRS65, CLC1, YIP1, CBP4, TIM13, YGR182C, QCR9, TYS1, TFG1, HGH1, CRH1, PDX1, XKS1, SKI6, PMT6, PCT1, CIR1, SER2, RSM27, YGR219W, MRPL9,
PHB2, NAS6, YHB1, MIC26, BRF1, CPD1, SOL4, PUP2, COQ6, APL6, BUD32, SAY1, YGR266W, RTT102, CAB4, MAL12, EFM1, CBP2, SBP1, GOS1, RIM4, AIM17, OTU2, MRP4, LAG1,
HSE1, OSH7, QCR10, TCD1, TIM10, STP2, DIA4, VPS29, ARD1, YSC84, YSC83, MAS2, VMA16, SLT2, PUT2, RRF1, DOG2, YHK8, COX6, FYV4, VMA22, PAN5, RRP3, NOP10, PTC7,
LRP1, SAM35, RTC3, RPF1, GAR1, YNG2, BIG1, GRE3, CDC12, GGA2, CTM1, UBA4, YHR112C, COX23, LSM12, CIA2, ECM14, IGO2, ARO9, SPS100, CRP1, MRPL6, SPO12, LIN1, THP2,
NMD3, CTR2, SVP26, GND1, IKI1, LNP1, AIM18, RPN10, PPX1, SET5, CRG1, COA1, GUT2, SSL2, CCT2, YIL141W, AXL2, TPM2, OM45, FKH1, MET18, RRT14, AYR1, QDR2, HIS5,
POR2, SDP1, HPM1, YIL108W, SLM1, FMC1, FYV10, RSM25, AIM19, CAB2, RCI37, SEC28, RPN2, SPO22, MAM33, RNR3, AGE2, GVP36, APQ12, CKA1, CAP2, EMC5, ATG45, TIM44, RPB3,
HIS6, NAS2, BET1, CFD1, SGN1, AIM21, DJP1, IST3, PRI1, DSN1, STS1, SEC11, INA22, YVH1, LYS1, NUC1, PRP21, ECM25, ACO2, MNN5, ATG36, GON7, MNN11, ATP12, PFD1,
KRE9, TOH1, QCR8, IDS2, TIM17, RPB4, LCB3, AIM23, GCD14, MTC1, ASF1, CCT7, PAM16, PHS1, MRPL49, CCT3, RPC17, NOP9, YJL009W, CCT8, CTK2, SYS1, COX16, PRE3, MRX12,
SAG1, APL1, POL31, SUI2, MHO1, SPC1, GPI14, YJR015W, MDE1, CPR7, PET191, NUP85, POL32, CDC8, RPA12, ARP3, YAE1, RFC2, HAM1, NPA3, OPI3, MOG1, HOC1, CDC11, MIR1,
YJR079W, AIM24, ACF4, YJR084W, TMH11, YJR087W, EMC2, FIP1, IME1, YJR096W, JJJ3, YJR098C, AIM25, RSM26, RSM7, YJR114W, TDA4, STE24, ILM1, ATP2, ENT3, STR2, XPT1, MCM22, TIM8,
YJR142W, MGM101, DAN1, COS9, YRA2, TRP3, CBT1, EMC3, ADD66, EAP1, YKT6, MIA40, MST1, SDS22, ACP1, HYM1, FAT3, MTR2, SPE1, COY1, STE3, MRPL38, YKL169C, MRP49, TPK3,
RCN1, RPS27A, RSM22, NNR2, MCR1, SDH1, RPT1, RPC25, LTV1, MRP8, SDH3, MRPL31, CMC1, SHE2, SSH4, SRP21, SBA1, APN1, RAD27, ABF1, KTI12, HAP4, UTP11, YJU3, YKL091C,
CAB3, CYT2, MDH1, PSG1, YNK1, YKL066W, YET1, MDM35, CSE4, ANR2, PRI2, VPS24, PTM1, UGP1, YKL033W-A, GPX1, CDC16, MAK11, SWD2, ATP7, ARC19, CAP1, MRP17, DID4, PAP1,
MRPL13, MEH1, RSC4, YKR012C, PRY2, YPT52, MIC60, YKR018C, RQT4, GMH1, DID2, KAE1, SHB17, PLN1, RHO4, TFA2, PAM17, CCP1, GPT2, BET3, AIM29, RPF2, DAD2, MRPL20, OMA1,
TVP38, SRP40, PTR2, MHT1, SDH2, RIX7, HSP104, POM33, HIF1, EMC6, SOF1, COX17, RTT109, DNM1, THI73, SSL1, PAM18, RLP24, LOT6, BRE2, MEU1, IRC25, SNF7, SED5, AAT2,
RSC58, COX12, FCF2, SPC3, FYV7, MEF1, FMP25, SIC1, EMP46, ARP6, GAA1, NYV1, ERG27, HOG1, AVL9, CLF1, TML25, SRN2, DCN1, CKI1, RKM5, SMD3, PCD1, MAS1, UPS2,
DPH5, CBF5, VTA1, TOS4, EMG1, SKG3, PEX13, HCR1, UPS1, NCW2, NMT1, PWP1, NOP56, PBA1, YKE2, COQ9, YLR202C, MSS51, QRI5, SEC13, PNP1, CLB4, CDC123, CPR6, YLR217W,
COA4, RSA3, UTP13, YLR225C, CDC42, YLR230W, LIP2, CSC1, GPN3, SSP120, GSY2, YPT6, SEC22, DCS1, SMD2, YLR279W, NNT1, GUF1, GCD7, SEC72, YLR294C, ATP14, YHC1, UBC12, IMH1,
YLR311C, ATG39, MRPL15, CDC3, SFH1, TMA10, CHS5, NUP2, DIC1, ORM2, TAL1, ILV5, ATG33, STE11, YLR363W-A, SSQ1, ARC18, CSR1, NAM2, STE23, COX8, VPS33, BLS1, PUN1, RPN13,
CRN1, CNA1, TSR2, LSM3, MRPL4, FPR4, GAB1, COX14, RSC9, NDI1, VAN1, TAF8, CTK3, COQ5, SEC65, CUE4, VPS9, YML094C-A, GIM5, PRE8, UFO1, ALO1, ATP18, DUS1, CFF1,
BET5, POB3, MFT1, OGG1, AIM32, GSF2, RCF1, YOX1, YML6, UNG1, PPZ1, TAF11, TRM9, MRPL39, TRM12, GLO1, YPT7, MIX17, AIM34, MVP1, TAF4, ADI1, HXT2, BUD22, UBC7,
MRPL3, YMR027W, TAP42, FAR8, RSF1, EIS1, SUB1, ARA2, NUP116, CSM3, RNA14, ARG7, ABF2, IRC21, VPS20, SEC14, NPL6, AIP1, UTP15, ATP25, SRT1, PGM2, SPG4, HFD1, MED11,
FOL3, MGR3, PKR1, RRB1, GID8, PSO2, RIM11, TIF34, YIM1, NUP53, AIM36, MRPS8, MME1, PAI3, SIP18, FPY1, SSO2, ADD37, MRPS17, SPG5, GYL1, MRPL24, RPL36A, VTI1, CLN1,
RAD14, TOM40, ERG12, MGL2, EFR3, SCJ1, ERG8, FSH2, MRPL44, MTF1, RNA1, TAF9, BCH1, COA6, GAD1, HOR7, COX7, TIF11, PPA2, URA10, DSK2, AEP2, MRPL33, GOT1, YMR294W-A,
GSR1, LIP1, YME2, YMR304C-A, SCW10, GLC8, ELP6, PRE5, YMR315W, DIA1, SNZ2, RPD3, LEM3, ATP11, DAL82, RFA2, ZIM17, KRI1, MRPS18, BXI1, TOS6, PUS4, RFC3, PCL1, SEC21,
MRPL10, GOR1, SEC2, LYP1, YNL266W, IST1, PDR17, YIF1, TEX1, MRPL17, NRD1, NAR1, PDR16, URE2, SSU72, IES2, RRG9, RIO2, NNR1, YNL193W, SRP1, MRPL19, YNL184C, MRPL22, PSD1,
BNI5, IGO1, CUZ1, GIM3, RPC31, SRV2, NAM9, EAF7, FYV6, TOM22, NRK1, ESBP6, MRP35, TOM70, DMA2, NOP15, YNL109W, YNL108C, MIC27, OCA1, RAS2, END3, SWS2, IMP4, MLF3,
LAT1, TOM7, ARP5, POR1, COX5A, COG5, YIP3, YNL040W, BDP1, IDH1, NCE103, BCL1, HHT2, HHF2, KTR5, SAM50, PBI2, ASI3, SIS1, MRP7, RLP7, CIT1, ATO2, ATG3, LRO1,
CSE2, SMM1, YNR021W, MRPL50, SEC12, ABZ1, SOL1, EGO4, ARC35, MRPS12, RSM19, MRX15, COQ2, TRM112, MSO1, YNR061C, YNR071C, MAN2, FRE7, DCP1, SPT20, PEX11, PSF3, CTR9, RRP40,
CDC33, BSC6, VPS68, HRP1, SKM1, MDY2, ZEO1, YOL107W, COQ3, PHM7, ATG19, ATP19, BRX1, DSC2, SDH5, NBA1, PRS5, YOL057W, THI20, AIM39, DDR2, GSH2, RRT8, PEX15, NOP12,
PRE6, MSE1, OPI10, SIL1, MDM38, IFM1, TSR4, TOS7, CMK2, YOL014W, MDM12, COQ10, CSI2, PFA4, UTP23, SLG1, ERP4, HSP10, SFM1, CYC2, YOR041C, CUE5, TOM6, DBP5, TMC1,
SGT1, LPL1, CKA2, CYT1, CDC21, UFE1, OST3, YVC1, VPS21, PTC5, ARF3, YOR102W, OST2, CIM1, TRS33, RPT5, GCY1, YOR121C, PFY1, LEO1, CAT5, IAH1, ORT1, YOR131C, PNO1,
MRPL23, ISN1, PUP1, PET123, SME1, GET4, SEY1, LCB4, DCS2, ALE1, HEM15, GAC1, TUF1, IES4, TOA1, LIP5, MCA1, NOC2, NPT1, RPB10, MGM1, AIM41, RCN2, MCT1, DSC3,
RPB8, MGE1, MET7, DGA1, SRL1, YOR248W, CLP1, TUM1, TMA16, SEC63, HNT3, RPT4, GCD1, RPN8, FSF1, YTM1, TPO4, CAF20, YOR277C, FSH3, PLP2, RDL2, MPD1, YOR289W, RRS1,
MUM3, MBF1, DGK1, PRO2, PUT4, MSC6, SNX3, PRT1, PRE10, SCP1, RAD17, NDD1, ALD4, YOR385W, SAM3, ATP15, DIM1, FUM1, CUB1, APM1, CLN2, YAH1, CIN2, RVB2, CET1,
CHP1, GRE1, CBP3, SRP72, PGC1, ETL1, OXR1, APL5, POS5, UIP4, RTC6, CBC2, MRPL40, COX10, OYE3, SVS1, BEM4, PET20, RRD2, ODC1, HHO1, SPC29, RNY1, MRP51, HOS3,
YPL108W, DPC25, MSD1, ELP4, INA17, MGR2, MSY1, PNG1, NOG1, YDC1, ELP3, RPS9A, ATP4, TIM50, MFM1, GRX5, LEE1, KTR6, ARL3, NOP4, PHO85, MRPS16, RET3, AIM45, ICL2,
TIF6, ATP20, CCL1, YOP1, CSR2, HTS1, TIP41, TIF5, MSF1, YPR050C, MAK3, NHP6A, YPR053C, SEC8, TFB4, BRR1, ARO7, FCY1, LTP1, OPY2, YPR076W, MRL1, GRS2, SUA7, SRP54,
RDS3, YPR099C, MRPL51, PRE2, YTH1, RPN7, RPC40, DBF20, MRI1, YPR123C, CTR1, SCD6, NAT3, SPN1, TOM5, LOA1, RRP15, YPR148C, NCE102, PIN3, NCA2, GPH1, RHO1, MRP2, YPR172W,
BET2, AOS1, SMX3, RPO26, MLC2, QCR2, AI5_BETA, VAR1, SCEI, ECM1, BOL3, PTA1, RBG1, POP5, SNC1, SAW1, CCR4, TPD3, NTG1, MDM10, SPO7, ERP2, RFA1, SEN34, UIP3,
SFT2, SCS22, MAP2, MRP21, PET112, PRS4, CMC2, SHP1, PTH2, PTC3, PIN4, SEC17, COR1, PRE7, ERD2, MRPL16, YBL036C, PET9, LSM2, NCL1, HAP3, LAA2, ALK2, LDB7, HTA2,
COQ1, RCR1, UGA2, HHF1, HHT1, GRX7, CPP1, POA1, SCO2, ETR1, CDS1, PDX3, CSG2, SCO1, ATP3, CST26, REB1, RFS1, TRM7, YBR062C, NRG2, BAP2, YBR071W, HSP26, RPG1,
SEC18, YBR085C-A, RFC5, POL30, TRL1, EXO70, PSF2, ARG2, YJL067W, MPM1, DLS1, YJL064W, MRPL8, COA3, LOG1, TIM54, PEP8, CHM7, AIM22, SNX4, TAD2, BET4, MAD2, YCL012C, EGO2,
PCC1, IMP21, YER053C-A, YHR050W-A, YLR154W-E, HSK3, YLR285C-A, YLR361C-A, YSF3, GIP2, VMA9, MCO10, COA2, SPO24, MNC1, DPC13, ATG44, MRA1, YPR145C-A, YAL059C-A, YBR056C-B, YDL086C-A, YEL050W-A, YEL020C-B, YER067C-A,
YFR010W-A, YFR036W-A, YFR052C-A, YHL030W-A, YHR137C-A, YIL156W-A, YIL021C-A, YKL156C-A, YKR035C, YLR163W-A, YOR073W-A, YPR160C-A

RNA-seq analysis - WT vs TF Deletion (indirect evidence; Loll-Krippleber 2017, PMID 28916784). Strain BY4741. Condition: Grown to mid-logarithmic phase in YPD medium. Transcription factor gene deletion. Genes negatively regulated (893):
YBR089W, TIM12, YBR096W, CMD1, MRPL36, AGP2, CKS1, ATG42, SUP45, RPB5, TOS1, UMP1, EHT1, FTH1, OM14, VVS1, GPX2, ENP1, DUT1, TRS20, RIB5, TAE1, MIC12, REI1, SLM6,
MRPL37, SDH8, MRPL27, BSD2, CTP1, PAU24, COS2, KRR1, MIC10, KAR4, SPB1, POF1, YCL042W, GLK1, SRO9, GRX1, LSB5, RRP7, RNQ1, AGP1, ILV6, CWH36, CDC10, MRPL32, PHO87,
PER1, IMG1, THR4, IMG2, RSA4, FUB1, YCR102C, YCR102W-A, ADH7, HXT15, PHO13, GCS1, HBT1, FMP45, SHR3, NHP2, RTN2, MRPL11, PPH22, INH1, PAR32, YDL172C, UGX2, SFA1, FAP7,
CDC9, ENT1, STE7, YDL144C, CCT4, STF1, HNT1, RRP42, QRI1, PMT1, SRP14, YDL086W, YET3, COX9, UBC9, LHP1, ARP2, DIA3, NOP1, YDL012C, ATP16, MIX14, ARO3, EHD3, ENA5,
ENA2, ENA1, HEM13, BAP3, PST1, UBC5, FMP16, PAA1, RLI1, UBC13, GRX3, TVP15, ARX1, ALT2, MRX14, MRPL1, YDR133C, MKC7, GIR2, RPA14, ACL4, TAF10, SUP35, HMO1, CSN9,
YDR187C, CCT6, RVB1, SPC19, TCP1, HTB1, FMN1, HSP78, GLO2, MGP12, MHR1, ATP5, PRO1, SRB7, SSF2, DAD4, MRPL35, MRPS28, FCF1, HXT7, HXT6, TRR1, TRP4, BCP1, ATP17,
SDH6, ARO10, ATO3, URH1, PDR15, TIF35, PPM1, MRPL28, UGO1, RPL27B, YDR476C, CWC21, SLD5, PUF6, PLM2, LPP1, GNP1, YDR509W, SDH7, SNA2, QCR7, HSP31, FIT1, DLD3, DSF1,
HPA3, SIT1, PRB1, FRD1, UTR2, CYC7, UTR4, RIP1, GIM4, IRC22, NUG1, YER010C, PRE1, BIM1, GCD11, CHO1, SMB1, CHZ1, SAH1, TPA1, RSM18, HOM3, PET117, RNR1, PUP3,
RAD51, SSA4, YER137C, FTR1, LSM5, BUR6, TMT1, SNZ3, FMP32, FET5, YPT1, EPL1, LPD1, SMX2, GNA1, HSP12, SPB4, RPN11, YFR006W, MIC19, YFR018C, HIS2, YFR035C, CDC26, RSC8,
KEG1, PRE4, HXK1, COS12, YGL262W, ZRT1, FZF1, RTG2, ANK1, MTC3, NIF3, MDM34, SKI8, COX13, GTS1, RCK1, AMS1, CEG1, SOH1, MET13, ARO5, MLC1, SEH1, SRM1, YGL088W,
MMS2, DBP3, HNM1, YGL069C, MNP1, DUO1, DST1, YGL041C, AGA2, TRP5, PIB2, CKB1, JAC1, ERG4, SCL1, EFM5, SEC9, ERV1, GSC2, NQM1, YGR050C, YGR051C, ERG25, SPT4, YGR064W,
YGR079W, TWF1, TOM20, MRP13, PIL1, CTT1, NOP7, CLB1, PHB1, PRE9, TPO2, NAT2, YGR153W, CYS4, CBP4, ERG1, PBP1, QCR9, TYS1, HGH1, CRH1, PDX1, CIR1, ZPR1, RSM27,
YGR219W, MRPL9, AMA1, BNS1, PHB2, MIC26, PUP2, GND2, BUD32, CAB4, BGL2, COS6, COS8, ARN1, VMR1, GOS1, MRP4, OSH7, QCR10, TIM10, SOD2, YSC84, ARG4, ERC1, YHR033W,
PUT2, CIC1, YHR054C, SSF1, RRP4, PCL5, NOP10, PTC7, LRP1, GAR1, GRE3, DMA1, LSM12, CIA2, YHS7, IGO2, ARO9, SPS100, CRP1, SPO12, DBP8, NMD3, CTR2, IKI1, ERG9,
AIM20, COA1, CCT2, AXL2, RRT14, QDR2, FMC1, BMT5, LYS12, AIM19, MAM33, RNR3, GVP36, APQ12, CAP2, EMC5, ATG45, RPB3, SNL1, TIR3, NAS2, BET1, SQT1, YVH1, LYS1,
YPS6, YJL218W, REE1, ACO2, RPS14B, MNN5, GON7, RFA3, TOH1, QCR8, CIS3, TIM17, RPB4, ALB1, ASF1, PAM16, MRPL49, CCT3, RPC17, CCT8, COX16, AVT1, MDE1, CPR7, PET191,
ANB1, CDC8, RPA12, ARP3, YAE1, HAM1, NPA3, OPI3, MOG1, MIR1, TMH11, RPL43B, JJJ3, YJR098C, CPA2, STE24, ATP2, YJR124C, TIM8, MGM101, DAN1, THI11, HXT16, TRP3, EMC3,
MNN4, MIA40, MST1, ACP1, MTR2, STE3, EBP2, PIR1, PIR3, RPS27A, NNR2, MCR1, RPC25, MRP8, SDH3, MRPL31, PGM1, SRP21, RAD27, APE1, CWP1, YJU3, YNK1, YKL066W, MAK11,
ATP7, ARC19, MRT4, MRP17, MRPL13, MEH1, RSC4, DBP7, GMH1, DID2, GAP1, YKR041W, SHB17, RHO4, TFA2, PAM17, BET3, AIM29, RPF2, MRPL20, SRP40, PTR2, GEX2, POM33, HIF1,
EMC6, SOF1, COX17, DRS1, RTT109, SSL1, RLP24, MEU1, SDO1, AAT2, SMF3, COX12, ERG3, MEF1, SIC1, EMP46, LCL2, CCW12, RRN5, PUT1, PCD1, UPS2, DPH5, CBF5, TOS4,
EMG1, HCR1, PWP1, NOP56, YLR198C, COQ9, MSS51, QRI5, HMX1, TUB4, CRR1, FRE1, UTP13, CDC42, SSP120, BOP2, DCS1, SMD2, PUT7, NNT1, COQ11, GCD7, SEC72, YLR294C, ATP14,
YHC1, EXG1, HRI1, ATG39, MRPL15, NIT3, ILV5, ATG33, YLR363W-A, RPS22B, ARC18, STP3, CCW14, COX8, GAG1, INA1, RPN13, DIF1, CAR2, LSM3, YLR460C, COX14, MSC1, RSC9, SEC65,
CUE4, GIM5, PRE8, TUB1, ATP18, SUR7, YOX1, APT1, UNG1, TRM9, ERV25, GLO1, YPT7, MIX17, AIM34, HXT2, YMR013W-A, UBC7, YMR027W, ARA2, ARG80, FET3, ARG7, ABF2, SEC14,
AIP1, UTP15, SPG4, MED11, PKR1, RRB1, TIF34, NUP53, MRPS8, ALD3, PAI3, SIP18, ADD37, SPG5, RAD14, TOM40, MRPL44, TAF9, DFG5, CUS1, GAD1, HOR7, COX7, TIF11, SCS7,
MRPL33, HAS1, YMR294W-A, GSR1, LIP1, YMR304C-A, SCW10, NIP1, ELP6, COS1, SNZ2, KRE1, RFA2, ZIM17, KRI1, MRPS18, BXI1, TOS6, RFC3, PCL1, MRPL10, GOR1, ALP1, LYP1, IST1,
YIF1, GIS2, TEX1, MRPL17, NAR1, CSL4, ALG9, YNL193W, IPI3, MRPL22, PSD1, BNI5, GIM3, RPC31, MFA2, MEP2, AAH1, SRV2, FYV6, KRE33, TOM22, NRK1, ESBP6, NAF1, DMA2,
YNL114C, RPC19, CYB5, MIC27, OCA1, RPS7B, SWS2, EOS1, IMP4, MLF3, RPL9B, NOP2, COX5A, YNL040W, IDH1, BCL1, HHT2, HHF2, PBI2, SIS1, MRP7, RLP7, LRO1, SMM1, RCF2,
MRPL50, ARC35, MRPS12, RSM19, DBP6, AGA1, TRM112, LYS9, YNR071C, MAN2, FRE7, GRE2, PEX11, RRP40, CDC33, VPS68, TRM11, ZEO1, PHM7, ATG19, BRX1, SDH5, ARG1, DDR2, NOP12,
PRE6, MDM38, YOL014W, PLB3, RCL1, CSI2, RPB11, UTP23, HSP10, SFM1, TOM6, CYT1, CDC21, OST3, RPT5, GCY1, IRC14, IDH2, PNO1, YOR146W, MRPL23, PUP1, PET123, GSP2, TUF1,
MCA1, NOC2, DSC3, RPB8, ISU2, WTM2, MGE1, RPL33B, TMA16, GCD1, FSF1, YTM1, CAF20, YOR277C, FSH3, PLP2, RDL1, RDL2, YOR289W, RRS1, MUM3, MBF1, YOR309C, NOP58, DGK1,
FAA1, PRO2, SNC2, PUT4, SNX3, PRT1, PRE10, SCP1, RAD17, ALD4, FIT2, FIT3, ERR1, ERR2, SAM3, ATP15, DIM1, CIN2, RVB2, CHP1, GRE1, NIP7, GUP2, MF(ALPHA)1, RTC6,
MRPL40, OYE3, PEP4, NOP53, SPC29, MRP51, CAR1, ELP4, MGR2, NOG1, RPS9A, YPL080C, ATP4, MFM1, GRX5, KTR6, ARL3, YPL044C, NOP4, RMI1, TIF6, YPR016W-A, ATP20, HTS1, VMA13,
TIF5, NHP6A, YPR053C, ARO7, OPY2, GRS2, MRPL51, RPN7, RPC40, TOM5, MSS18, RRP9, YPR142C, PIN3, TPO3, TDA6, AOS1, SMX3, RPO26, SCEI, ECM1, BOL3, RBG1, POP5, MAK16,
PMT2, CCR4, RFA1, SEN34, SFT2, MAP2, MRP21, PRX1, SEC17, COR1, PRE7, ERD2, URA7, HEK2, YBL028C, NCL1, LAA2, SLA1, LDB7, HTA2, HTB2, HHF1, HHT1, CPP1, SCO2,
CDS1, HMT1, PDX3, CSG2, ATP3, TRM7, BAP2, ALG14, HSP26, RPG1, RFC5, POL30, PRY1, ICS3, DLS1, YJL064W, MRPL8, MHP1, YCL012C, EGO2, PCC1, LYS20, DPI8, LYS21, VMA9,
MCO10, SPO24, YJL047C-A, YER145C-A, DPC13, ATG44, MRA1, YAL059C-A, YFR034W-A, YFR036W-A, YFR052C-A, YHL046W-A, YHR032W-A, YHR137C-A, YKL156C-A, YKR035C, YLR437C-A, YOR073W-A

RNA-seq analysis - WT vs TF Deletion (indirect evidence; Loll-Krippleber 2017, PMID 28916784). Strain BY4741. Condition: Grown to mid-logarithmic phase in YPD and then treated with 200 mM hydroxyurea (HU), and sampled after 1h. Transcription factor gene deletion. Genes negatively regulated (1061):
YBR089W, TIM12, YBR096W, CMD1, YBR116C, TKL2, MRPL36, SHE3, CKS1, YBR137W, ATG42, SUP45, RPB5, TOS1, YSY6, SEC66, UMP1, ECM31, EHT1, RPS6B, MBA1, YBR190W, RPL21A, YBR191W-A, KTR4,
ERV15, OM14, DAD3, GPX2, MRPS5, DUT1, TRS20, TAE1, MIC12, MRPL37, SDH8, UBX7, MRPL27, APM3, BSD2, PAU24, MIC10, POF1, YCL042W, GLK1, GRX1, LSB5, MXR2, RRP7, CWH36,
RER1, MRPL32, RVS161, HTL1, HSP30, RIM1, PHO87, PER1, IMG1, IMG2, SOL2, FUB1, YCR090C, YCR102C, YDL241W, PHO13, YPD1, PTP1, HO, GCS1, HBT1, FMP45, SHR3, NHP2, RTN2,
MRPL11, ARF1, RPL35A, PPH22, RPL41A, INH1, DLD2, PAR32, YDL172C, SFA1, FAP7, CDC36, CDC9, ENT1, RPL35B, STF1, RPP1B, HNT1, EXP1, YFH1, TMA17, QRI1, PMT5, SRP14, MDH3,
RPL31A, YET3, COX9, UBC9, PSA1, MRP10, ARP2, RTK1, YDL023C, GPD1, ERP3, TSC13, YDL012C, APC11, ATP16, YRB1, RPS11A, MIX14, CPP3, ENA5, ENA2, ENA1, RSM10, HEM13, BAP3,
PST1, AIM7, RPS13, FMP16, PAA1, PET100, TVP23, SSS1, UBC13, TVP15, YDR114C, MRX14, MRPL1, RUB1, MKC7, KGD2, RPA14, TAF10, HSP42, SDH4, CSN9, YDR187C, CCT6, SPC19, COQ4,
TCP1, AHA1, SPR28, HTB1, YDR230W, COX20, MRPL7, HSP78, GLO2, MHR1, ATP5, PRO1, HNT2, SRB7, GIC2, DAD4, MRPL35, TIM11, MRPS28, HXT7, HXT6, MRP1, TRR1, ATP17, LSM6,
SDH6, ARO10, IAT4, URH1, RPB7, PDR15, DFM1, YDR417C, RPL12B, TIF35, PPM1, RPS17B, RPS18A, MRPL28, STP1, RPL27B, CWC21, VPS60, RSM28, LPP1, GNP1, YDR509W, SDH7, EMI1, GRX2,
EMI2, EUG1, SNA2, HLR1, QCR7, HSP31, FIT1, DLD3, DSF1, YEL068C, SIT1, UTR2, CYC7, UTR4, HYP2, MTC7, RIP1, TIM9, GTT3, GLC3, GIM4, IRC22, NTF2, YER010C, PRE1,
BIM1, CHO1, SMB1, ISD11, RSM18, RPL34A, PET117, YER066C-A, RGI1, RNR1, TDA2, RPS24A, YOS1, YER079W, SBH1, AIM11, PUP3, SSA4, RPL23B, RPS26B, GLC7, FTR1, LSM5, SPI1, MYG1,
BMH1, FMP10, FMP32, YPT1, AGX1, EPL1, LPD1, SMX2, GNA1, MDJ1, HSP12, SEC4, YPI1, RPN11, SAD1, UBP6, MIC19, GSY1, IGD1, QCR6, YFR035C, CDC26, RSC8, ERJ5, KEG1,
PRE4, HXK1, COS12, YGL262W, FZF1, RTG2, ANK1, TAN1, MTC3, VRG4, EDC1, NIF3, MDM34, YGL218W, SKI8, EMP24, COX13, COX4, YGL185C, GTS1, YIP5, RPL9A, CEG1, CWC23, SOH1,
MET13, SNF4, MLC1, RPL28, YGL102C, YGK1, SEH1, SRM1, YGL088W, MMS2, GUP1, MPC1, HNM1, RPB9, YGL069C, MNP1, DUO1, RAD6, ERV14, DST1, YGL041C, PNC1, RPL24A, RPL30, GET1,
CKB1, JAC1, SCL1, MPO1, COG7, EFM5, STF2, VMA7, DPC29, RPS25A, MSP1, GSC2, RPL26B, NQM1, YGR050C, MUP1, SPT4, YGR064W, MRPL25, TWF1, TOM20, MRP13, RPL11B, PIL1, CTT1,
VOA1, RPS23A, FHN1, PHB1, PRE9, BTN2, RPL24B, GTR2, CLC1, YIP1, CBP4, ERG1, YGR182C, QCR9, TYS1, CRH1, PDX1, XKS1, MVB12, CIR1, SER2, TRX2, RSM27, YGR219W, MRPL9,
TOS2, AMA1, NAS6, MIC26, CPD1, SOL4, PUP2, RTT102, CAB4, COS8, ARN1, GOS1, AIM17, MRP4, LAG1, RPL14B, OSH7, QCR10, TIM10, SOD2, RPL27A, ARD1, YSC84, YSC83, RPS27B,
PUT2, RRF1, VMA10, DOG2, YHK8, COX6, NOP10, PTC7, RTC3, GAR1, GRE3, COX23, LSM12, CIA2, IGO2, ARO9, SPS100, RPL42B, RPC10, CRP1, MRPL6, LIN1, REC104, LNP1, EGD2,
AIM18, CRG1, COA1, YIL141W, AXL2, OM45, RPL16A, AYR1, QDR2, SDP1, YIL108W, FMC1, AIM19, SEC28, MAM33, RPS24B, RNR3, GPP1, RPL34B, AGE2, GVP36, APQ12, CAP2, EMC5, ATG45,
HIS6, SNL1, TIR3, NAS2, BET1, AIM21, SEC11, LYS1, YJL218W, PEX2, ACO2, RPS14B, RPS22A, RPL39, BUD19, GON7, PFD1, RPL17B, TOH1, QCR8, FMP33, HSP150, TIM17, RPB4, RPS21B,
PAM16, MRPL49, RPC17, COX16, TDH2, SPC1, PEX39, GPI14, MDE1, CPR7, PET191, ANB1, CDC8, RPA12, ARP3, RFC2, HAM1, OPI3, MOG1, CDC11, MIR1, AIM24, TMH11, STE18, RPL43B,
RSM26, SOD1, RSM7, ILM1, DMO1, ATP2, XPT1, TIM8, MGM101, DAN1, HXT16, YRA2, TRP3, ADD66, MNN4, MIA40, MST1, SDS22, ACP1, FAT3, MTR2, RPL17A, STE3, MRPL38, YKL169C,
MRP49, MCD4, PIR1, PIR3, RPS27A, NNR2, MCR1, SDH1, MRP8, SDH3, MRPL31, CMC1, SRP21, RAD27, ABF1, CWP1, YKL091C, CYT2, SRX1, MDH1, PSG1, LHS1, YNK1, YKL066W, BLI1,
PRI2, UGP1, SWD2, ATP7, ARC19, CAP1, SFT1, RPL14A, MRP17, DID4, MRPL13, MEH1, RSC4, YKR012C, PRY2, MIC60, GMH1, DID2, SPC34, PLN1, RPS21A, TFA2, PAM17, CCP1, GPT2,
BET3, AIM29, DAD2, MRPL20, SRP40, PTR2, RPL40B, COF1, SDH2, HSP104, SSA2, POM33, EMC6, COX17, MEU1, SDO1, AAT2, COX12, RPS0B, RPL22A, BUD28, MEF1, RPL10, YLR076C, SIC1,
LCL2, CCW12, TML25, SRN2, RKM5, SMD3, PCD1, RPS31, UPS2, TFS1, TOS4, RPL37A, EMG1, UPS1, PWP1, NOP56, COQ9, MSS51, QRI5, TUB4, CPR6, YLR217W, COA4, SSP120, GSY2,
TMA7, SEC22, SMD2, NNT1, COQ11, GCD7, SEC72, YLR294C, ATP14, YHC1, HRI1, ATG39, MRPL15, RPL38, TMA10, RPS25B, NIT3, ILV5, ATG33, RPS22B, ARC18, CSR1, RPS29A, COX8, RPL31B,
INA1, CAR2, LSM3, MRPL4, RPS1A, RPL6B, YLR460C, YML131W, ERO1, COX14, MSC1, RSC9, NDI1, SEC65, CUE4, TSL1, YML094C-A, GIM5, PRE8, ATP18, BET5, RCF1, TSA1, YOX1, RPS18B,
RPS17A, APT1, UNG1, ERV25, MRPL39, GLO1, YPT7, MIX17, AIM34, YMR013W-A, UBC7, MRPL3, FAR8, RSF1, BUB2, FET3, ABF2, SEC14, PGM2, SPG4, MED11, FOL3, ASC1, YMR122C, PKR1,
RPS16A, IMP1, AIM36, MRPS8, ALD3, PAI3, SIP18, ADD37, MRPS17, SPG5, MRPL24, RPL36A, TOM40, ERG12, MRPL44, MTF1, RPS10B, TAF9, RPL20A, GAD1, HOR7, COX7, TIF11, SAP30, PPA2,
SCS7, MRPL33, GOT1, YMR294W-A, GSR1, LIP1, YMR304C-A, SCW10, NIP1, GLC8, ELP6, COS1, EGT2, LEM3, KRE1, RFA2, ZIM17, MRPS18, BXI1, RPS19B, RPL18B, TOS6, RFC3, PCL1, MRPL10,
GOR1, ALP1, LYP1, IST1, YIF1, GIS2, MRPL17, PDR16, SSU72, MRPL19, RPS3, MRPL22, PSD1, BNI5, RPL42A, IGO1, GIM3, MFA2, TOM22, NRK1, ESBP6, MRP35, DMA2, YNL114C, RPC19,
YNL108C, MIC27, OCA1, RAS2, RPS7B, END3, SWS2, TOM7, RPL9B, COX5A, YNL046W, YIP3, YNL043C, YNL040W, HHT2, HHF2, KTR5, PBI2, SIS1, LST8, MRP7, CIT1, CSE2, RCF2, MRPL50,
SOL1, EGO4, ARC35, MRPS12, RSM19, MRX15, YNR061C, DSE4, MAN2, HPF1, FRE7, GRE2, YOL150C, DCP1, PEX11, RRP40, CDC33, VPS68, RPL25, RPS19A, ZEO1, COQ3, PHM7, ATG19, ATP19,
DSC2, SDH5, NBA1, GPD2, YOL057W, GPM3, DDR2, RPS15, RPP2A, PRE6, SIL1, MIM1, TSR4, HTZ1, COQ10, CSI2, RPB11, ERP4, HSP10, SFM1, STI1, CIN5, TOM6, YNG1, CYT1,
CDC21, OST3, RPS7A, KTR1, YOR102W, OST2, PFY1, CAT5, YOR131C, MRPL23, PUP1, PET123, RPS28A, DCS2, RPS30B, TUF1, LIP5, RPB10, AIM41, DSC3, RPB8, YOR225W, ISU2, MGE1, RPL33B,
TMA16, SEC63, TPO4, CAF20, YOR277C, FSH3, RDL2, MPD1, YOR289W, RPS10A, MUM3, MBF1, RPL20B, FAA1, SNC2, PUT4, SNX3, PRT1, PRE10, RPS12, ALD4, FIT2, FIT3, HSP33, ERR2,
SAM3, ATP15, CUB1, RPL36B, CIN2, YPL238C, SUI3, VMA11, CHP1, GRE1, ETL1, UIP4, RTC6, CBC2, MRPL40, OYE3, SVS1, RPL33A, YPL142C, MRP51, CAR1, INA17, MGR2, MSY1, RPS6A,
YDC1, RPS9A, ATP4, GRX5, KTR6, MET31, EGD1, RMI1, SWI1, RET3, LSP1, TIF6, ATP20, CCL1, YOP1, HTS1, NHP6A, YPR053C, YPR099C, MRPL51, RPL11A, PIS1, SCD6, RPS23B, TOM5,
PIN3, GPH1, RHO1, MRP2, AOS1, SMX3, RPO26, QCR2, VAR1, SCEI, Q0255, COX3, Q0297, ECM1, BOL3, RBG1, POP5, CCR4, ERP2, SSA1, YAL004W, RFA1, SFT2, ATP1, MRP21,
RPL23A, PRX1, CMC2, PIN4, SEC17, COR1, PRE7, ERD2, HEK2, PET9, LSM2, NCL1, HAP3, LAA2, LDB7, HTA2, HTB2, COQ1, UGA2, HHF1, HHT1, CPP1, POA1, SCO2, CDS1,
PDX3, SCO1, ATP3, RFS1, YBR053C, TSC3, TRM7, NRG2, HSP26, RPG1, RFC5, POL30, PRY1, YJL067W, MPM1, DLS1, YJL064W, MRPL8, COA3, LOG1, IRC18, TAD2, KAR2, MAD2, YCL012C,
EGO2, PCC1, YDR524C-B, YGL041C-B, YHR007C-A, DPI8, YLR361C-A, VMA9, MCO10, SPO24, YJL047C-A, SUS1, YDR524W-C, CMI8, YER145C-A, DPC13, ATG44, MRA1, YPR170W-B, YBL006W-A, YEL034C-A, YEL020C-B, YER067C-A, YFR010W-A, YFR036W-A,
YFR052C-A, YHL030W-A, YHR137C-A, YIL156W-A, YKL156C-A, YKR035C, YLR437C-A, YMR272W-A, YPL250W-A, YPR160W-A, YPR160C-A

RNA-seq analysis - WT vs TF Deletion (indirect evidence; Loll-Krippleber 2017, PMID 28916784). Strain BY4741. Condition: Grown to mid-logarithmic phase in YPD and then treated with 200 mM hydroxyurea (HU), and sampled after 2h. Transcription factor gene deletion. Genes negatively regulated (1461):
YBR089W, TIM12, YBR096W, CMD1, YBR116C, TKL2, MRPL36, TPS1, SHE3, CKS1, YBR137W, ATG42, SUP45, MRPS9, RPB5, CNS1, IFA38, TOS1, YSY6, POP7, SEC66, UMP1, ECM31, EHT1, MBA1,
NTC20, MED8, KTR4, LDH1, FTH1, ERV15, MCX1, OM14, ABD1, GPX2, ENP1, HIS7, MRPS5, DUT1, TRS20, TAE1, MIC12, MRPL37, SDH8, UBX7, YBR277C, PAF1, MRPL27, YBR284W, APM3,
BSD2, MAL32, KRR1, MIC10, KAR4, SPB1, PBN1, POF1, PDI1, YCL042W, GLK1, GRX1, LSB5, MXR2, STE50, RRP7, RNQ1, CWH36, RER1, CDC10, MRPL32, RVS161, PGK1, YCR013C, PET18,
HSP30, RIM1, SYP1, PHO87, PER1, IMG1, RSC6, IMG2, SOL2, FUB1, PAT1, TRX3, YCR102C, PHO13, GCS1, SHS1, SHR3, NHP2, RTN2, MRPL11, TRM8, PPH22, INH1, DLD2, PAR32,
YDL172C, UGX2, SFA1, FAP7, CDC36, ENT1, RPN5, YDL144C, CCT4, STF1, HNT1, EXP1, YFH1, NUP84, RRP42, TMA17, QRI1, BUG1, RPN6, SRP14, YDL086W, YDL085C-A, MDH3, YET3, COX9,
PEX19, UBC9, MRP10, ARP2, RTK1, YDL023C, GPD1, GPM2, RPN4, ERP3, TSC13, NOP1, YDL012C, APC11, RPT2, ATP16, TRP1, MIX14, EHD3, ENA5, ENA2, ENA1, RSM10, HEM13, BAP3,
TPI1, DET1, EMC10, TGL2, UBC5, YDR061W, AIM7, DOS2, FMP16, PAA1, PET100, TVP23, RRP1, RLI1, UBC13, GRX3, TVP15, ARX1, TMS1, YDR114C, MRX14, MRPL1, TRM1, DPB4, YDR133C,
MKC7, TAF12, EKI1, KGD2, GIR2, RPA14, ACL4, CWC15, TAF10, CDC37, HSP42, HMO1, RSM24, UBC1, SDH4, CSN9, YDR187C, CCT6, SLY1, RVB1, NUP42, SPC19, RAV2, COQ4, MSC2,
TCP1, AHA1, HTB1, PCF11, YDR230W, COX20, FMN1, MRPL7, HSP78, MSW1, GLO2, DPP1, MGP12, INM2, MHR1, ATP5, PRO1, GPI11, HNT2, SRB7, GIC2, SSF2, OMS1, MRPL35, TIM11,
YDR327W, SKP1, PEX3, GPI8, MRPS28, FCF1, HXT7, HXT6, MRP1, TRR1, TRP4, GGA1, SEM1, KEI1, VPS74, ATP17, SDH6, ARO10, IAT4, SPT3, RPT3, URH1, RPB7, MRP20, DFM1,
RRP17, YDR415C, RPN9, TIF35, PPM1, MRPL28, STP1, UGO1, RPL27B, YDR476C, SNF1, CWC21, VPS60, MZM1, RSM28, PUF6, ITR1, SAM2, LPP1, GNP1, YDR509W, SMT3, SDH7, EMI1, GRX2,
EMI2, SNA2, QCR7, YDR541C, DLD3, DSF1, YEL068C, SIT1, PRB1, UTR2, CYC7, UTR4, RAD23, HYP2, RIP1, TIM9, GTT3, EDC3, GLC3, GIM4, IRC22, NOP16, YER010C, PRE1, HEM14,
BIM1, RPN3, CHO1, SMB1, CHZ1, YER034W, ISD11, RSM18, PIC2, PET117, THO1, YER066C-A, RGI1, RNR1, ICP55, YER079W, GET2, MET6, IES5, AIM11, PUP3, UBC6, AST2, GLE2, SCS2,
GLO3, GLC7, COX15, FTR1, LSM5, MYG1, BUR6, CCA1, TMT1, BMH1, FMP10, SNZ3, EMP47, FMP32, FET5, YPT1, MOB2, CAF16, EPL1, LPD1, SMX2, MDJ1, HSP12, SEC4, SPB4,
LOC1, NIC96, YPI1, RPN11, YFR006W, YFH7, UBP6, MIC19, GSY1, IGD1, LSB3, HIS2, CDC14, QCR6, CDC26, RSC8, ERJ5, KEG1, MRX20, PRE4, RET2, RPN12, HXK1, COS12, YGL262W,
ZRT1, RTG2, RTF1, ANK1, TAN1, EMC4, SHE10, MTC3, VRG4, EDC1, NIF3, MDM34, YGL218W, YGL214W, SKI8, YPT32, COX13, COX4, YGL185C, GTS1, YIP5, MRF1, FLC3, CEG1, RSM23,
SOH1, MET13, NAB2, COQ8, SNF4, TAF6, RMD9, MLC1, SEH1, SRM1, NBP35, YGL088W, MMS2, GUP1, MPC1, HNM1, YGL069C, MNP1, DUO1, RAD6, OLE1, RPT6, RNA15, DST1, YGL042C,
YGL041C, HEM2, PNC1, AGA2, PGD1, PIB2, GET1, CKB1, JAC1, ATE1, ERG4, SCL1, MPO1, COG7, EFM5, SWC4, TFG2, STF2, SEC9, VMA7, DPC29, YGR026W, MSP1, ERV1, GSC2,
ORM1, YGR050C, MUP1, SPT4, YGR064W, MRPL25, PAC10, TWF1, TOM20, MRP13, PIL1, CTT1, SRB5, VMA21, VOA1, CLD1, SHY1, COG2, PHB1, PRE9, LSB1, BTN2, NAT2, MTR3, GTR2,
MRPS35, CLC1, YIP1, CBP4, ERG1, PBP1, TIM13, YGR182C, QCR9, TYS1, TFG1, HGH1, CRH1, PDX1, XKS1, PCT1, CIR1, SER2, TRX2, ZPR1, RSM27, YGR219W, MRPL9, PHB2, NAS6,
MIC26, CPD1, SOL4, PUP2, ENO1, COQ6, APL6, BUD32, SAY1, RTT102, RNH70, CAB4, ARN1, CBP2, GUT1, GOS1, RIM4, AIM17, OTU2, MRP4, LAG1, HSE1, OSH7, QCR10, TCD1,
TIM10, ERG11, SOD2, ARD1, YSC84, YSC83, MAS2, VMA16, PUT2, RRF1, VMA10, DOG2, YHK8, COX6, FYV4, VMA22, RRP3, PTC7, LRP1, RTC3, GAR1, BIG1, GRE3, CDC12, GGA2,

Regulon: LSM1 regulon
Systematic name: YJL124C
Product: Lsm1p
